Receptor: Gfra2+Ret
Organism: Mus musculus

Ligands in cell-cell communication lists:
- Nrtn (Neurturin): listed by CellChatDB v2, LIANA mouse consensus; GDNF signalling; secreted signaling; PMID 11544105
- Gdnf (Glial cell line-derived neurotrophic factor): listed by LIANA mouse consensus